Ligand: JWH-018
Type: synthetic organic

Targets:
1. CB1 receptor [CNR1] (agonist, full agonist; pKi 8.0; human; PMID 10525107)
2. CB2 receptor [CNR2] (agonist, full agonist; pKi 8.5; human; PMID 10525107)